# Linogliride fumarate (USAN)
KEGG drug D04740

## Properties
* Formula: C16H22N4O. C4H4O4
* Exact mass: 402.1903
* Mol weight: 402.44

## Efficacy
* Antidiabetic

## Targets
* ABCC8(SUR1)/KCNJ11(KIR6.2)

## Pathways of the targets
* ABC transporters (hsa02010)
* Insulin secretion (hsa04911)
* Type II diabetes mellitus (hsa04930)

## Classification
* Target-based classification of drugs > Transporters > ABC transporters > ABCC subfamily > ABCC8(SUR1)/KCNJ11(KIR6.2)

## Comment
* Chemical structure group: DG02893

## Cross-references
* CAS: 78782-47-5
* PubChem: 47206561
* LigandBox: D04740
* J-GLOBAL: J410.884A
